Pathway figure: Phosphatidylinositol 3-Kinase: A Link Between Inflammation and Pancreatic Cancer
Paper: Phosphatidylinositol 3-Kinase: A Link Between Inflammation and Pancreatic Cancer. Chiara Birtolo, et al. Pancreas. ;45(1):21-31. PMC4859755, F1
Possible Homo sapiens genes, matched automatically to the figure's text: SPINK1, CFTR, PRSS1, PTEN, PLG

Caption: The effects of alcohol, smoke, obesity, diabetes and hereditary factors on the development and progression of recurrent acute pancreatitis, chronic pancreatitis and pancreatic cancer through increased levels of inflammatory molecules mediated by the PI3K pathway.
